Tetrahydrofolate biosynthesis in Shigella flexneri

Class: Cofactor biosynthesis

Sub-pathway: 2-amino-4-hydroxy-6-hydroxymethyl-7,8-dihydropteridine diphosphate from 7,8-dihydroneopterin triphosphate
Step 3 of 4: Dihydroneopterin aldolase, gene folB (SF3099), UniProt P0AC18, EC 4.1.2.25, 5.1.99.8
  7,8-dihydroneopterin = 6-hydroxymethyl-7,8-dihydropterin + glycolaldehyde [RHEA:10540]
  7,8-dihydroneopterin = 7,8-dihydromonapterin [RHEA:45328]
  Function: Catalyzes the conversion of 7,8-dihydroneopterin to 6-hydroxymethyl-7,8-dihydropterin. Can use L-threo-dihydroneopterin and D-erythro-dihydroneopterin as substrates for the formation of 6-hydroxymethyldihydropterin, but it can also catalyze the epimerization of carbon 2' of dihydroneopterin to dihydromonapterin at appreciable velocity.

Sub-pathway: 7,8-dihydrofolate from 2-amino-4-hydroxy-6-hydroxymethyl-7,8-dihydropteridine diphosphate and 4-aminobenzoate
Step 1 of 2: Dihydropteroate synthase, gene folP (SF3217), UniProt P0AC15, EC 2.5.1.15
  (7,8-dihydropterin-6-yl)methyl diphosphate + 4-aminobenzoate = 7,8-dihydropteroate + diphosphate [RHEA:19949]
  Cofactors: Mg(2+)
Step 1 of 2: Dihydropteroate synthase type-2, gene sulII (S2703), UniProt P0AC12, EC 2.5.1.15
  (7,8-dihydropterin-6-yl)methyl diphosphate + 4-aminobenzoate = 7,8-dihydropteroate + diphosphate [RHEA:19949]
  Cofactors: Mg(2+)

Sub-pathway: 5,6,7,8-tetrahydrofolate from 7,8-dihydrofolate
Step 1 of 1: Dihydrofolate reductase, gene folA (SF0045), UniProt P0ABQ6, EC 1.5.1.3
  (6S)-5,6,7,8-tetrahydrofolate + NADP(+) = 7,8-dihydrofolate + NADPH + H(+) [RHEA:15009]
